A compound

Properties:
- Formula: C8H15N3O4
- Exact mass: 217.1063
- Mol weight: 217.22

Reactions:
- Carbamoyl phosphate + N-Acetylornithine <=> Orthophosphate + this compound (R07245, EC 2.1.3.9)
- this compound + H2O <=> Acetate + L-Citrulline (R09107, EC 3.5.1.16)

Pathways:
- Arginine biosynthesis (map00220)
- Metabolic pathways (map01100)
- Biosynthesis of amino acids (map01230)

Modules:
- Arginine biosynthesis, glutamate => acetylcitrulline => arginine (M00845)

The compound described above: N-Acetyl-L-citrulline
KEGG compound C15532

Cross-references:
- PubChem: 17396524
- ChEBI: 49002
- PDB-CCD: OLN[PDBj]
- J-GLOBAL: J2.794.851K
